Lipids
Gobiocypris rarus, Comparative Toxicogenomics Database, MeSH D008055

Effects on cell and tissue processes:
- [bisphenol A affects lipid metabolic process] which results in increased abundance of Lipids, in Liver (PMID 33621748)
